L-lysine biosynthesis via AAA pathway in Candida albicans (Yeast)

Class: Amino-acid biosynthesis

Sub-pathway: L-lysine from L-alpha-aminoadipate (fungal route)
Step 1 of 3: L-2-aminoadipate reductase large subunit, gene LYS2, UniProt Q12572, EC 1.2.1.31, 1.2.1.95
  (S)-2-amino-6-oxohexanoate + NADP(+) + H2O = L-2-aminoadipate + NADPH + 2 H(+) [RHEA:12304]
  (S)-2-amino-6-oxohexanoate + NAD(+) + H2O = L-2-aminoadipate + NADH + 2 H(+) [RHEA:12308]
  (S)-2-amino-6-oxohexanoate + AMP + diphosphate + NADP(+) = L-2-aminoadipate + NADPH + ATP + H(+) [RHEA:46936]
  Cofactors: pantetheine 4'-phosphate
